Target: VSTM2B
Organism: Homo sapiens
Identifier: A6NLU5
Protein name: V-set and transmembrane domain-containing protein 2B

Regulation collected from pathway and interaction resources:
ACP4 (Testicular acid phosphatase) acts on VSTM2B [Cellinker; PMID 32589946]
HHLA2 (HERV-H LTR-associating protein 2) acts on VSTM2B [Cellinker; PMID 32589946]
NRXN1 (Neurexin-1) acts on VSTM2B [Cellinker; PMID 32589946]
NRXN1 (Neurexin-1-beta) acts on VSTM2B [Cellinker; PMID 32589946]
NRXN2 (Neurexin-2) acts on VSTM2B [Cellinker; PMID 32589946]
NRXN2 (Neurexin-2-beta) acts on VSTM2B [Cellinker; PMID 32589946]
TREM1 (Triggering receptor expressed on myeloid cells 1) acts on VSTM2B [Cellinker; PMID 32589946]

Intercellular roles and location: adhesion, cell adhesion, plasma membrane, plasma membrane transmembrane, receptor, transmembrane